SPIKE map: NFkB Signaling Network (part 1 of 2)

Organism: Homo sapiens

NF-kB (nuclear factor kappa-light-chain-enhancer of activated B cells) is a protein complex that controls the transcription of DNA. NFkB is involved in cellular responses to stimuli such as stress, cytokines, free radicals, ultraviolet irradiation, oxidized LDL, and bacterial or viral antigens. NF-kB plays a key role in regulating the immune response to infection. Conversely, incorrect regulation of NF-kB has been linked to cancer, inflammatory and autoimmune diseases, septic shock, viral infection, and improper immune development. NFkB has an important anti- apoptotic role achieved via promoting the expression of the BCL2 protein gamily members that inhibit the intrinsic apoptosis (mitochondrial collapse and the resulting apoptosome formation) by interaction with the BAX protein, and by promoting the expression of IAP (IAP = inhibitor of apoptosis) family of proteins, which inhibit some of the caspases by physically interaction with them.

Compartments: SPIKE_cell

Species
- Active_STAT3: GeneID 6774
- Active_BIRC3: GeneID 330
- Active_CCL2: GeneID 6347
- Active_TNFSF10: GeneID 8743
- Active_XIAP: GeneID 331
- Active_CCL3: GeneID 6348
- Active_GADD45B: GeneID 4616
- Active_CCL5: GeneID 6352
- Active_GSTP1: GeneID 2950
- Active_RIPK1: GeneID 8737
- Active_MMP2: GeneID 4313
- Active_PENK: GeneID 5179
- Active_IER3: GeneID 8870
- Active_ISG15: GeneID 9636
- Active_MMP9: GeneID 4318
- Active_PTGS2: GeneID 5743
- Active_IKBKB: GeneID 3551
- Active_MAP3K7: GeneID 6885
- Active_AKT1: GeneID 207
- Active_VCAM1: GeneID 7412
- Active_LRDD: GeneID 55367
- Active_CCL20: GeneID 6364
- Active_ATM: GeneID 472
- Active_IKBKE: GeneID 9641
- Active_MIR223: GeneID 407008
- Active_NFKB2: GeneID 4791
- Active_NFKB1: GeneID 4790
- Active_NFKBIB: GeneID 4793
- Active_NFKBIA: GeneID 4792
- Active_MYC: GeneID 4609
- Active_NFKBIE: GeneID 4794
- Active_CSF2: GeneID 1437
- Active_MIR21: GeneID 406991
- Active_RELB: GeneID 5971
- Active_APAF1: GeneID 317
- Active_RELA: GeneID 5970
- Active_SELE: GeneID 6401
- Active_SOCS1: GeneID 8651
- Active_NKRF: GeneID 55922
- Active_TRAF6: GeneID 7189
- Active_DUSP1: GeneID 1843
- Active_TRAF2: GeneID 7186
- Active_CSF3: GeneID 1440
- Active_NFKBIZ: GeneID 64332
- Active_REL: GeneID 5966
- Active_BCL2A1: GeneID 597
- Active_BCL2: GeneID 596
- Active_BCL2L1: GeneID 598
- Active_BIRC2: GeneID 329
- Active_MADCAM1: GeneID 8174
- Active_MIR29B1: GeneID 407024
- Active_MIR29A: GeneID 407021
- Active_MIR301A: GeneID 407027
- Active_CASP9: GeneID 842
- Active_CASP8: GeneID 841
- Active_CXCL10: GeneID 3627
- Active_CASP7: GeneID 840
- Active_CHUK: GeneID 1147
- Active_CXCL1: GeneID 2919
- Active_TNF: GeneID 7124
- Active_ICAM1: GeneID 3383
- Active_IFIT1: GeneID 3434
- Active_FADD: GeneID 8772
- Active_CFLAR: GeneID 8837
- Active_IL8: GeneID 3576
- Active_IL12B: GeneID 3593
- Active_NOS2: GeneID 4843
- Active_BAX: GeneID 581
- Active_CD83: GeneID 9308
- Active_PARK2: GeneID 5071
- Active_CASP3: GeneID 836
- Active_TNFRSF1A: GeneID 7132
- Active_TNFAIP3: GeneID 7128
- Active_IL10: GeneID 3586
- Active_SIRT1: GeneID 23411
- Active_IRF4: GeneID 3662
- Active_MIR181B1: GeneID 406955
- Active_IKBKG: GeneID 8517
- Active_EGR1: GeneID 1958
- Active_IL18: GeneID 3606
- Active_CD48: GeneID 962
- Active_BNIP3: GeneID 664
- Active_IL15: GeneID 3600
- Active_LIN28A: GeneID 79727
- Active_IFNB1: GeneID 3456
- Active_TNFRSF10B: GeneID 8795
- Active_CYLD: GeneID 1540
- Active_IRF1: GeneID 3659
- Active_IL1B: GeneID 3553
- Active_MIR155: GeneID 406947
- Active_MIR15A: GeneID 406948
- Active_TRADD: GeneID 8717
- Active_MMP14: GeneID 4323
- Active_PTEN: GeneID 5728
- Active_CXCL2: GeneID 2920
- Active_TP53: GeneID 7157
- Active_FAS: GeneID 355
- Active_PTGDS: GeneID 5730
- Active_FASLG: GeneID 356
- Active_B2M: GeneID 567
- Active_TLR2: GeneID 7097
- Active_IL6: GeneID 3569
- Active_MIR199A1: GeneID 406976
- Active_MIR199A2: GeneID 406977
- Active_BCL2L2: GeneID 599
- Active_MCL1: GeneID 4170
- Active_BCL2L10: GeneID 10017
- Active_MAPK1: GeneID 5594
- Active_MAPK3: GeneID 5595
- Active_MAPK4: GeneID 5596
- Active_MAPK6: GeneID 5597
- Active_MAPK7: GeneID 5598
- Active_MIR9-2: symbol Active_MIR9_2; GeneID 407047
- Active_MIR9-1: symbol Active_MIR9_1; GeneID 407046
- Active_MIR9-3: symbol Active_MIR9_3; GeneID 407051
- Active_COL4A1: GeneID 1282
- Active_COL4A4: GeneID 1286
- Active_COL4A5: GeneID 1287
- Active_COL4A3: GeneID 1285
- Active_COL4A6: GeneID 1288
- Active_COL4A2: GeneID 1284
- Active_HSPA14: GeneID 51182
- Active_HSPA1A: GeneID 3303
- Active_HSPA1B: GeneID 3304
- Active_HSPA1L: GeneID 3305
- Active_HSPA2: GeneID 3306
- Active_HSPA4: GeneID 3308
- Active_MIR146A: GeneID 406938
- Active_MIR146B: GeneID 574447
- Active_MIR16-2: symbol Active_MIR16_2; GeneID 406951
- Active_MIR16-1: symbol Active_MIR16_1; GeneID 406950
- Nitrogen monoxide: symbol NO
- Active_Nuclear factor kappa-B: symbol Active_NFkB; GeneID TAU:F-000004; GeneID TAU:F-000005
- Active_IKK complex: symbol Active_IKK; GeneID 3551; GeneID 8517; GeneID 1147
- Active_Caseine Kinase 2: symbol Active_CK2
- Active_HSP90-CDC37 chaperone complex: symbol Active_HSP90_CDC37
- mir_199a: GeneID 406976; GeneID 406977
- NFkB subunit II: symbol NFkB_sub_II; GeneID 5970; GeneID 5971; GeneID 5966
- BCL2 family (Anti-apoptotic): symbol BCL2_fam; GeneID 596; GeneID 598; GeneID 599; GeneID 4170; GeneID 597; GeneID 10017
- NFkB subunit 1: symbol NFkB_sub_I; GeneID 4790; GeneID 4791
- ERK - MAPKs: symbol ERK; GeneID 5594; GeneID 5595; GeneID 5596; GeneID 5597; GeneID 5598
- mir_9: GeneID 407047; GeneID 407046; GeneID 407051
- I-kappa-B: symbol IkB; GeneID 4792; GeneID 4793; GeneID 4794
- Collagen type IV: symbol Collagen_IV; GeneID 1282; GeneID 1286; GeneID 1287; GeneID 1285; GeneID 1288; GeneID 1284
- HSPA: symbol HSP70; GeneID 51182; GeneID 3303; GeneID 3304; GeneID 3305; GeneID 3306; GeneID 3308
- mir146 family: symbol mir146_fam; GeneID 406938; GeneID 574447
- mir16  family: symbol mir16_fam; GeneID 406951; GeneID 406950
- NonActive_TRAF6: GeneID 7189
- NonActive_RIPK1: GeneID 8737
- NonActive_TRAF2: GeneID 7186
- NonActive_IKBKG: GeneID 8517
- NonActive_AKT1: GeneID 207
- NonActive_NFKBIA: GeneID 4792
- NonActive_MMP14: GeneID 4323
- NonActive_Nuclear factor kappa-B: symbol NonActive_NFkB; GeneID TAU:F-000004; GeneID TAU:F-000005
- NonActive_MMP2: GeneID 4313
- NonActive_CASP7: GeneID 840
- NonActive_PTEN: GeneID 5728
- NonActive_CASP3: GeneID 836
- NonActive_APAF1: GeneID 317
- NonActive_IKK complex: symbol NonActive_IKK; GeneID 3551; GeneID 8517; GeneID 1147
- NonActive_CASP9: GeneID 842
- NonActive_BIRC2: GeneID 329
- NonActive_STAT3: GeneID 6774
- NonActive_XIAP: GeneID 331
- NonActive_BCL2L1: GeneID 598
- NonActive_CASP8: GeneID 841
- NonActive_FADD: GeneID 8772
- NonActive_FAS: GeneID 355
- NonActive_NFKB1: GeneID 4790
- NonActive_TNFRSF10B: GeneID 8795
- NonActive_BNIP3: GeneID 664
- NonActive_TRADD: GeneID 8717
- NonActive_TNFRSF1A: GeneID 7132
- NonActive_BAX: GeneID 581
- NonActive_COL4A1: GeneID 1282
- NonActive_COL4A4: GeneID 1286
- NonActive_COL4A5: GeneID 1287
- NonActive_COL4A3: GeneID 1285
- NonActive_COL4A6: GeneID 1288
- NonActive_COL4A2: GeneID 1284
- NonActive_IKBKB: GeneID 3551
- NonActive_NFKBIB: GeneID 4793
- NonActive_NFKBIE: GeneID 4794
- mRNA_GADD45B: GeneID 4616
- mRNA_IKBKE: GeneID 9641
- mRNA_CHUK: GeneID 1147
- mRNA_IL18: GeneID 3606
- mRNA_MMP14: GeneID 4323
- mRNA_SELE: GeneID 6401
- mRNA_NKRF: GeneID 55922
- mRNA_FADD: GeneID 8772
- mRNA_EGR1: GeneID 1958
- mRNA_SOCS1: GeneID 8651
- mRNA_CCL3: GeneID 6348
- mRNA_LIN28A: GeneID 79727
- mRNA_MMP9: GeneID 4318
- mRNA_NOS2: GeneID 4843
- mRNA_MIR29A: GeneID 407021
- mRNA_BIRC3: GeneID 330
- mRNA_IRF4: GeneID 3662
- mRNA_MIR21: GeneID 406991
- mRNA_BCL2A1: GeneID 597
- mRNA_TLR2: GeneID 7097
- mRNA_CXCL2: GeneID 2920
- mRNA_ICAM1: GeneID 3383
- mRNA_BIRC2: GeneID 329
- mRNA_NFKB1: GeneID 4790
- mRNA_NFKBIA: GeneID 4792
- mRNA_MADCAM1: GeneID 8174
- mRNA_NFKB2: GeneID 4791
- mRNA_MIR29B1: GeneID 407024
- mRNA_PTEN: GeneID 5728
- mRNA_CSF2: GeneID 1437
- mRNA_CCL20: GeneID 6364
- mRNA_DUSP1: GeneID 1843
- mRNA_IL15: GeneID 3600
- mRNA_IL1B: GeneID 3553
- mRNA_BCL2: GeneID 596
- mRNA_TNF: GeneID 7124
- mRNA_TRAF2: GeneID 7186
- mRNA_CFLAR: GeneID 8837
- mRNA_BCL2L1: GeneID 598
- mRNA_FAS: GeneID 355
- mRNA_CD83: GeneID 9308
- mRNA_CXCL1: GeneID 2919
- mRNA_IER3: GeneID 8870
- mRNA_IFIT1: GeneID 3434
- mRNA_ISG15: GeneID 9636
- mRNA_APAF1: GeneID 317
- mRNA_BAX: GeneID 581
- mRNA_GSTP1: GeneID 2950
- mRNA_CD48: GeneID 962
- mRNA_FASLG: GeneID 356
- mRNA_PENK: GeneID 5179
- mRNA_IL10: GeneID 3586
- mRNA_IFNB1: GeneID 3456
- mRNA_IL12B: GeneID 3593
- mRNA_TNFAIP3: GeneID 7128
- mRNA_CXCL10: GeneID 3627
- mRNA_RIPK1: GeneID 8737
- mRNA_PTGDS: GeneID 5730
- mRNA_B2M: GeneID 567
- mRNA_CYLD: GeneID 1540
- mRNA_MIR181B1: GeneID 406955
- mRNA_IL6: GeneID 3569
- mRNA_IL8: GeneID 3576
- mRNA_CCL5: GeneID 6352
- mRNA_CCL2: GeneID 6347
- mRNA_CSF3: GeneID 1440
- mRNA_VCAM1: GeneID 7412
- mRNA_PTGS2: GeneID 5743
- mRNA_TRAF6: GeneID 7189

Reactions
1. Nuclear factor kappa-B_containment: (nothing) => Active_Nuclear factor kappa-B
2. IKK complex_containment: Active_IKBKB + Active_IKBKG + Active_CHUK <=> Active_IKK complex
3. Caseine Kinase 2_containment: (nothing) => Active_Caseine Kinase 2
4. HSP90-CDC37 chaperone complex_containment: (nothing) => Active_HSP90-CDC37 chaperone complex
5. Regulation_of_CYLD_on_TRAF6_using_Deubiqitination: NonActive_TRAF6 => Active_TRAF6
   inhibitor: Active_CYLD
6. Regulation_of_FADD_on_RIPK1_using_Physical Interaction (conformational transition): NonActive_RIPK1 => Active_RIPK1
   catalyst: Active_FADD
7. Regulation_of_CYLD_on_TRAF2_using_Deubiqitination: NonActive_TRAF2 => Active_TRAF2
   inhibitor: Active_CYLD
8. Regulation_of_CYLD_on_IKBKG_using_Deubiqitination: NonActive_IKBKG => Active_IKBKG
   inhibitor: Active_CYLD
9. Regulation_of_PTEN_on_AKT1_using_Indirect: NonActive_AKT1 => Active_AKT1
   inhibitor: Active_PTEN
10. Regulation_of_IKBKE_on_NFKBIA_using_Phosphorylation (phosphorylation): NonActive_NFKBIA => Active_NFKBIA
   inhibitor: Active_IKBKE
11. Regulation_of_CCL2_on_MMP14_using_Indirect: NonActive_MMP14 => Active_MMP14
   catalyst: Active_CCL2
12. Regulation_of_CASP3_on_NFkB_using_Proteolytic Processing (degradation): NonActive_Nuclear factor kappa-B => Active_Nuclear factor kappa-B
   inhibitor: Active_CASP3
13. Regulation_of_MMP14_on_MMP2_using_Other: NonActive_MMP2 => Active_MMP2
   catalyst: Active_MMP14
14. Regulation_of_ATM_on_IKBKG_using_Phosphorylation (phosphorylation): NonActive_IKBKG => Active_IKBKG
   catalyst: Active_ATM
15. Regulation_of_BIRC2_on_CASP7_using_Physical Interaction (conformational transition): NonActive_CASP7 => Active_CASP7
   inhibitor: Active_BIRC2
16. Regulation_of_MIR21_on_PTEN_using_N/A: NonActive_PTEN => Active_PTEN
   inhibitor: Active_MIR21
17. Regulation_of_BIRC3_on_CASP7_using_Physical Interaction (conformational transition): NonActive_CASP7 => Active_CASP7
   inhibitor: Active_BIRC3
18. Regulation_of_XIAP_on_CASP3_using_Ubiquitination (ubiquitination): NonActive_CASP3 => Active_CASP3
   inhibitor: Active_XIAP
19. Regulation_of_BIRC2_on_TRAF2_using_Ubiquitination (ubiquitination): NonActive_TRAF2 => Active_TRAF2
   inhibitor: Active_BIRC2
20. Regulation_of_BAX_on_APAF1_using_Other: NonActive_APAF1 => Active_APAF1
   catalyst: Active_BAX
21. Regulation_of_BIRC3_on_CASP3_using_Physical Interaction (conformational transition): NonActive_CASP3 => Active_CASP3
   inhibitor: Active_BIRC3
22. Regulation_of_HSP90-CDC37_on_IKK_using_Physical Interaction (conformational transition): NonActive_IKK complex => Active_IKK complex
   catalyst: Active_HSP90-CDC37 chaperone complex
23. Regulation_of_XIAP_on_CASP9_using_Physical Interaction (conformational transition): NonActive_CASP9 => Active_CASP9
   inhibitor: Active_XIAP
24. Regulation_of_LRDD_on_IKBKG_using_Physical Interaction (conformational transition): NonActive_IKBKG => Active_IKBKG
   catalyst: Active_LRDD
25. Regulation_of_TRAF2_on_BIRC2_using_Physical Interaction (conformational transition): NonActive_BIRC2 => Active_BIRC2
   catalyst: Active_TRAF2
26. Regulation_of_PARK2_on_IKBKG_using_Ubiquitination (ubiquitination): NonActive_IKBKG => Active_IKBKG
   catalyst: Active_PARK2
27. Regulation_of_MAP3K7_on_IKBKG_using_Phosphorylation (phosphorylation): NonActive_IKBKG => Active_IKBKG
   catalyst: Active_MAP3K7
28. Regulation_of_TNFAIP3_on_IKBKG_using_Deubiqitination: NonActive_IKBKG => Active_IKBKG
   inhibitor: Active_TNFAIP3
29. Regulation_of_NFKBIZ_on_STAT3_using_Physical Interaction (conformational transition): NonActive_STAT3 => Active_STAT3
   inhibitor: Active_NFKBIZ
30. Regulation_of_CASP3_on_BIRC2_using_Proteolytic Processing (degradation): NonActive_BIRC2 => Active_BIRC2
   inhibitor: Active_CASP3
31. Regulation_of_RELA_on_PTEN_using_Indirect: NonActive_PTEN => Active_PTEN
   inhibitor: Active_RELA
32. Regulation_of_BIRC3_on_CASP9_using_Physical Interaction (conformational transition): NonActive_CASP9 => Active_CASP9
   inhibitor: Active_BIRC3
33. Regulation_of_PTEN_on_NFkB_using_Indirect: NonActive_Nuclear factor kappa-B => Active_Nuclear factor kappa-B
   inhibitor: Active_PTEN
34. Regulation_of_CASP3_on_XIAP_using_Protein Degradation (degradation): NonActive_XIAP => Active_XIAP
   inhibitor: Active_CASP3
35. Regulation_of_NFKBIA_on_NFkB_using_Physical Interaction (conformational transition): NonActive_Nuclear factor kappa-B => Active_Nuclear factor kappa-B
   inhibitor: Active_NFKBIA
36. Regulation_of_BNIP3_on_BCL2L1_using_Physical Interaction (conformational transition): NonActive_BCL2L1 => Active_BCL2L1
   inhibitor: Active_BNIP3
37. Regulation_of_CK2_on_NFKBIA_using_Phosphorylation (phosphorylation): NonActive_NFKBIA => Active_NFKBIA
   inhibitor: Active_Caseine Kinase 2
38. Regulation_of_CASP9_on_CASP3_using_Proteolytic Processing (degradation): NonActive_CASP3 => Active_CASP3
   catalyst: Active_CASP9
39. Regulation_of_APAF1_on_CASP9_using_Physical Interaction (conformational transition): NonActive_CASP9 => Active_CASP9
   catalyst: Active_APAF1
40. Regulation_of_CASP8_on_CASP3_using_Proteolytic Processing (degradation): NonActive_CASP3 => Active_CASP3
   catalyst: Active_CASP8
41. Regulation_of_FADD_on_CASP8_using_Physical Interaction (conformational transition): NonActive_CASP8 => Active_CASP8
   catalyst: Active_FADD
42. Regulation_of_RIPK1_on_IKK_using_Physical Interaction (conformational transition): NonActive_IKK complex => Active_IKK complex
   catalyst: Active_RIPK1
43. Regulation_of_RIPK1_on_FADD_using_Physical Interaction (conformational transition): NonActive_FADD => Active_FADD
   catalyst: Active_RIPK1
44. Regulation_of_FAS_on_FADD_using_Physical Interaction (conformational transition): NonActive_FADD => Active_FADD
   catalyst: Active_FAS
45. Regulation_of_FASLG_on_FAS_using_Physical Interaction (conformational transition): NonActive_FAS => Active_FAS
   catalyst: Active_FASLG
46. Regulation_of_SIRT1_on_NFkB_using_Deacetylation: NonActive_Nuclear factor kappa-B => Active_Nuclear factor kappa-B
   inhibitor: Active_SIRT1
47. Regulation_of_TRAF2_on_IKK_using_Physical Interaction (conformational transition): NonActive_IKK complex => Active_IKK complex
   catalyst: Active_TRAF2
48. Regulation_of_NO_on_NFKB1_using_Other: NonActive_NFKB1 => Active_NFKB1
   inhibitor: Nitrogen monoxide
49. Regulation_of_TNFSF10_on_TNFRSF10B_using_Physical Interaction (conformational transition): NonActive_TNFRSF10B => Active_TNFRSF10B
   catalyst: Active_TNFSF10
50. Regulation_of_TNFRSF10B_on_FADD_using_Physical Interaction (conformational transition): NonActive_FADD => Active_FADD
   catalyst: Active_TNFRSF10B
51. Regulation_of_NFkB_on_BNIP3_using_Indirect: NonActive_BNIP3 => Active_BNIP3
   inhibitor: Active_Nuclear factor kappa-B
52. Regulation_of_TNFRSF1A_on_RIPK1_using_Physical Interaction (conformational transition): NonActive_RIPK1 => Active_RIPK1
   catalyst: Active_TNFRSF1A
53. Regulation_of_TNFRSF1A_on_TRADD_using_Physical Interaction (conformational transition): NonActive_TRADD => Active_TRADD
   catalyst: Active_TNFRSF1A
54. Regulation_of_TRADD_on_FADD_using_Physical Interaction (conformational transition): NonActive_FADD => Active_FADD
   catalyst: Active_TRADD
55. Regulation_of_TRADD_on_TRAF2_using_Physical Interaction (conformational transition): NonActive_TRAF2 => Active_TRAF2
   catalyst: Active_TRADD
56. Regulation_of_TNF_on_TNFRSF1A_using_Physical Interaction (conformational transition): NonActive_TNFRSF1A => Active_TNFRSF1A
   catalyst: Active_TNF